Organism: Homo sapiens

Complexes listed under this subunit:
- [this subunit] x2 [PDB; PDB:8tk5, PDB:8tk2, PDB:1vhr, PDB:3f81, PDB:8tk6]

Subunit: DUSP3